SynGO synapse annotation of Kidins220
Organism: Rattus norvegicus
Type: Gene Ontology causal activity model
Rationale: Figure 1b: ARMS (gene KIDINS220) is detected in synaptic biochemical fractions from hippocampal neurons, co-migrating with Trk receptors and GluA1 (GRIA1) in various subfractions from P2. Figure 1c: immunogold EM showed of hippocampal CA1 showed ARMS localized to endomembranes in the dendritic shaft and spine. No presynaptic localization was observed. Figure 4: immunofluorescence imaging of 15DIV hippocampal neurons showed intracellular GluA1 co-localized with ARMS whereas surface GluA1 did not.. Experimental description: M&M: "Electron microscopy - Adult male mice or Sprague-Dawley rats were anesthetized " antibody: "rabbit polyclonal (Kong et al., 2001) and mouse monoclonal ARMS antibodies (gift of G. Schiavo)" PMID: 11150334 Figure 1 of this PMID that authors refer to for the ARMS antibody shows the protein sequence and mention this is GenBank accession BAA86564, confirming this is human gene KIDINS220

Annotated activities:
1. activity of Kidins220 [cell-based assay, electron microscopy, immunodetection assay: PMID 20547223]
   occurs in: postsynapse (part of glutamatergic synapse (part of hippocampal formation)) [PMID 20547223]
2. activity of Kidins220 [cell-based assay, electron microscopy, immunodetection assay: PMID 20547223]
   occurs in: postsynapse (part of glutamatergic synapse (part of cerebral cortex)) [PMID 20547223]

Gene products: Kidins220